Relations of Homo sapiens PIK3R6 in PhosphoSitePlus, through Pathway Commons

PIK3R6 has its phosphorylation controlled by AKT1 [PMID 25753393].